Pathway figure: TrkB-mediated signaling pathways and possible therapeutic targets in cancer
Paper: Tropomyosin-related kinase B/brain derived-neurotrophic factor signaling pathway as a potential therapeutic target for colorectal cancer. Hussein Akil, et al. World J Gastroenterol. 2016 Jan 14;22(2):490-500. PMC4716054, Figure 1
Text mining of the figure suggests these Homo sapiens genes: BDNF, GRB2, PDK1, BAD, MTOR

Caption: TrkB-mediated signaling pathways and possible therapeutic targets in cancer. Schematic representation of TrkB receptor, its main downstream signaling pathways, and possible therapeutic targets. Shc: Src homology 2 domain containing transforming protein; Grb2: Growth factor receptor-bound protein 2; Gab1: Grb2 associated binding protein 1; PI3K: Phosphatidylinositol 3-kinase; PDK1: Phosphoinositide-dependent protein kinase 1; mTOR: Mammalian target of rapamycin; mTORC1: mTOR complex 1; SOS: Son of sevenless; MEK: Mitogen-activated protein kinase (MAPK)/ERK kinase; ERK: Extracellular signal-regulated kinase; PLC: Phospholipase C; PKC: Protein kinase C.
